Possible Homo sapiens genes, matched automatically to the figure's text: CASP12, CASP7, CREB1, CASP1, CASP10, CASP6, CASP4, MAPK11, CASP8, CASP14, CASP9, CASP3, RUNX1T1, CASP5, MAPK14, MAPK13, CASP2, MAPK12

Caption: Schematic depiction of the signaling pathway underlying PA activity as a chemosensitizer for TOP inhibitors.
Paper: Chemosensitizing effect of podophyllotoxin acetate on topoisomerase inhibitors leads to synergistic enhancement of lung cancer cell apoptosis. WAN GI HONG, et al. Int J Oncol. 2016 Jun;48(6):2265-2276. PMC4863929, Figure 7
Pathway figure: Schematic depiction of the signaling pathway underlying PA activity as a chemosensitizer for TOP inhibitors
